Relations between molecules in a Homo sapiens pathway from PathBank.
The pairs below are inferred automatically from reactions and complexes. Any citations are for those, not for the pair itself.

ADCY2 changes the state of PRKAR1A, PRKAR1B, PRKAR2A, PRKAR2B [PMID 1677768, 2001286, 2114169, 3104109, 6328915, 7589461 and 23 more].
GNAS changes the state of PRKAR1A, PRKAR1B [PMID 1677768, 2001286, 2114169, 3104109, 6328915, 7589461 and 26 more]; PRKAR2A, PRKAR2B [PMID 1677768, 2001286, 2114169, 3104109, 6328915, 7589461 and 23 more].
ADA catalyses a step that precedes the step catalysed by AMPD1, GMPS, NT5C2; GMPR [PMID 6947796, 12381379]; PNP [PMID 114517, 1384322, 2104852, 3029074, 3182793, 6087295 and 7 more].
Each of ADCY2, GNAS catalyses a step that precedes the step catalysed by PDE4D [PMID 1677768, 2001286, 2114169, 3104109, 6328915, 7589461 and 28 more].
ADSL catalyses a step that precedes the step catalysed by ADSS1, ADSS2, APRT, PAICS, PRPS1L1; AK1 [PMID 1302001, 2004782, 16973378]; AMPD1 [PMID 1302001, 1400401, 1429593, 2004782, 2345176, 8366112 and 3 more]; ATIC [PMID 1302001, 2004782, 8366112, 8567683, 9378707, 10958654 and 5 more].
ADSS1 catalyses a step that precedes the step catalysed by ADSL [PMID 1592113, 8366112, 10958654, 15786719, 16973378]; AMPD1, ATIC, GMPR, HPRT1, IMPDH1, NT5C2, PAICS.
ADSS2 catalyses a step that precedes the step catalysed by ADSL [PMID 1302001, 1592113, 2004782, 2004783, 8366112, 10958654 and 2 more]; AMPD1, ATIC, GMPR, HPRT1, IMPDH1, NT5C2, PAICS.
AK1 catalyses a step that precedes the step catalysed by GUK1, NME6; NT5C2 [PMID 11133996].
AMPD1 catalyses a step that precedes the step catalysed by ADA, ADSL, AK1, APRT, GMPR, GMPS, HPRT1, PRPS1L1; ADSS1 [PMID 1429593, 1592113, 9857047, 15786719]; ADSS2 [PMID 1400401, 1429593, 1592113, 2004783, 2345176, 9857047 and 1 more]; ATIC [PMID 1400401, 2345176, 9378707, 11948179, 14966129]; IMPDH1 [PMID 1400401, 1429593, 2345176, 2902093, 7763314, 7903306 and 2 more]; NT5C2 [PMID 1383219, 1400401, 1429593, 2159925, 2345176, 2549385 and 7 more].
APRT catalyses a step that precedes the step catalysed by ADSL, ATIC, GDA, GMPR, GUK1, HPRT1, PNP, PPAT, PRPS1L1; AK1 [PMID 7056730, 14674717, 15196008]; AMPD1 [PMID 457664, 1400401, 1429593, 2345176, 7056730, 9857047 and 3 more]; NT5C2 [PMID 7056730, 11133996, 14674717, 15196008].
ATIC catalyses a step that precedes the step catalysed by ADSL, AMPD1, APRT, GART, HPRT1; ADSS1 [PMID 1592113, 8567683, 11096114, 11948179, 15786719, 18388293]; ADSS2 [PMID 1592113, 2004783, 8567683, 9378707, 11096114, 11948179 and 3 more]; GMPR [PMID 11948179]; IMPDH1 [PMID 2902093, 7763314, 7903306, 8567683, 9378707, 11096114 and 4 more]; NT5C2 [PMID 1383219, 2159925, 2549385, 2848805, 8567683, 9378707 and 9 more].
ENTPD8 catalyses a step that precedes the step catalysed by ADSS1, ADSS2, AMPD1, ATIC, GMPR, HPRT1, IMPDH1, NT5C2.
GART catalyses a step that precedes the step catalysed by ATIC; PFAS [PMID 2147474, 8110788, 11381136, 12450384, 18388293].
GDA catalyses a step that precedes the step catalysed by ADA, AMPD1, GMPS, HPRT1; GMPR [PMID 2372926, 3966794, 10075721, 20023034]; PNP [PMID 6087295, 9305963, 10075721].
GMPR catalyses a step that precedes the step catalysed by ADA, AMPD1, APRT, GMPS, HPRT1; ADSS1 [PMID 218932, 1592113, 12009299, 15786719, 16359702]; ADSS2 [PMID 218932, 1592113, 8188226, 12009299, 15786719, 16359702]; ATIC [PMID 8188226, 9378707, 11948179, 12009299, 14966129]; GUK1 [PMID 8663313]; IMPDH1 [PMID 218932, 7903306, 8188226, 12009299, 16359702, 16464785]; NT5C2 [PMID 218932, 1383219, 2159925, 2549385, 2848805, 8188226 and 7 more].
GMPS catalyses a step that precedes the step catalysed by ADSL, APRT, HPRT1, PPAT, PRPS1L1; AK1 [PMID 8089153]; AMPD1 [PMID 1400401, 1429593, 2345176, 7706277, 8089153, 9857047 and 1 more]; GMPR [PMID 218932, 7706277, 8089153, 8188226, 12009299, 16359702]; GUK1 [PMID 197968, 211390, 8089153, 8663313, 17277075, 23816837]; NT5C2 [PMID 8089153, 8450671, 10766785, 11133996].
Each of GUCY1A2, GUCY1B1 catalyses a step that precedes the step catalysed by PDE10A [PMID 1352257, 1356371, 7601467, 7761400, 7777544, 7954658 and 31 more].
GUK1 catalyses a step that precedes the step catalysed by APRT, HPRT1; GMPR [PMID 8188226, 12009299]; NME6 [PMID 8663313]; NT5C2 [PMID 8450671, 10899995].
HPRT1 catalyses a step that precedes the step catalysed by ADSS1 [PMID 6093778, 9132023, 15786719]; ADSS2 [PMID 1592113, 2004783, 3008106, 6093778, 6853490, 9132023]; AMPD1, APRT, GDA, GMPS, PNP, PPAT, PRPS1L1; ATIC [PMID 3008106, 6853490, 9378707, 11948179, 14966129]; GMPR [PMID 3008106, 6093778, 6853490, 8188226, 9132023, 12009299]; GUK1 [PMID 3008106, 6853490, 8663313, 9132023]; IMPDH1 [PMID 942489, 2902093, 3008106, 5767308, 6093778, 6853490 and 3 more]; NT5C2 [PMID 3008106, 6093778, 6853490, 8450671, 9132023, 10766785 and 1 more].
IMPDH1 catalyses a step that precedes the step catalysed by GMPS [PMID 942489, 2902093, 7706277, 7763314, 7903306, 8089153 and 2 more]; HPRT1; NT5C2 [PMID 2848805, 2902093, 7763314, 15699053, 16464785].
ITPA catalyses a step that precedes the step catalysed by ADSS1, ADSS2 [PMID 1592113, 11278832, 15786719, 20081199]; AMPD1, APRT, GMPR, GUK1, HPRT1; ATIC [PMID 9378707, 11278832, 11948179, 14966129]; IMPDH1 [PMID 7903306, 11278832, 16464785, 20081199]; NT5C2 [PMID 1383219, 2159925, 2549385, 2848805, 11133996, 11278832 and 8 more].
NME6 catalyses a step that precedes the step catalysed by ADCY2, AK1, GNAS, GUK1, PRPS1L1; ENTPD8 [PMID 31912, 237878, 1968061, 3511062, 4380255, 8981046 and 3 more]; GUCY1A2, GUCY1B1 [PMID 1352257, 7601467, 7761400, 7777544, 7954658, 8838319 and 8 more]; ITPA [PMID 7050910, 10727395, 11278832].
NT5C2 catalyses a step that precedes the step catalysed by ADA [PMID 280136, 2159925, 6947796, 8450671, 11133996, 12381379 and 2 more]; AK1, GUK1; PNP [PMID 114517, 2159925, 2737800, 2848805, 6087295, 8450671 and 8 more].
NUDT2 catalyses a step that precedes the step catalysed by APRT, GMPR, HPRT1; GUK1 [PMID 8663313]; NT5C2 [PMID 7767787, 9479504, 10766785, 11133996].
NUDT5 catalyses a step that precedes the step catalysed by ADSL, APRT; AK1 [PMID 10567213, 10722730, 12717453]; AMPD1 [PMID 1400401, 1429593, 2345176, 9857047, 10567213, 10722730 and 5 more]; PRPS1L1 [PMID 4328836, 17052728, 18462755, 21389046, 25692488, 27257257].
PAICS catalyses a step that precedes the step catalysed by ADSL [PMID 1302001, 2004782, 2183217, 2253271, 8366112, 10958654 and 3 more]; ADSS1; ADSS2 [PMID 1592113].
PDE10A catalyses a step that precedes the step catalysed by APRT, HPRT1; GMPR [PMID 218932, 8188226, 8557689, 8786098, 8884271, 9210593 and 16 more]; GUK1 [PMID 8663313, 8786098, 8884271, 9210593, 9419816, 9624146 and 11 more]; NT5C2 [PMID 8450671, 8786098, 8884271, 9210593, 9419816, 9624146 and 21 more].
PDE4D catalyses a step that precedes the step catalysed by ADSL, APRT, PRPS1L1; AK1 [PMID 8884271, 9210593, 9419816, 10725373, 10872825, 10906126 and 13 more]; AMPD1 [PMID 1400401, 1429593, 2345176, 8562305, 8884271, 9102399 and 26 more].
PFAS catalyses a step that precedes the step catalysed by PPAT.
PNP catalyses a step that precedes the step catalysed by ADA [PMID 6087295, 9305963, 12381379, 15016824]; APRT [PMID 6087295, 9305963, 14674717, 15196008]; GDA [PMID 114517, 2104852, 2372926, 3029074, 3966794, 6087295 and 5 more]; HPRT1 [PMID 114517, 3008106, 6087295, 6093778, 6853490, 9132023 and 3 more]; NT5C2.
PPAT catalyses a step that precedes the step catalysed by APRT, GMPS, HPRT1, PFAS, PRPS1L1; GART [PMID 762062, 2147474, 2183217, 4348202, 4726295, 8106516 and 3 more].
PRPS1L1 catalyses a step that precedes the step catalysed by ADCY2, ADSL, AK1, GNAS; AMPD1 [PMID 1429593, 4328836, 9857047]; APRT [PMID 457664, 865583, 1746557, 3343350, 4328836, 7056730 and 3 more]; HPRT1 [PMID 1282899, 2738157, 4328836, 5767308, 6093778, 6300847 and 3 more]; PPAT [PMID 762062, 4328836, 4348202, 4726295, 8106516, 8380692 and 1 more].
5'-Phosphoribosyl-N-formylglycinamide is consumed under control of PFAS.
water is consumed under control of ATAD1, ENTPD8; ENTPD5 [PMID 8955160, 9676430]; ITPA [PMID 10727395].
ATP is consumed under control of ADCY2 [PMID 7814360, 12834807, 14734786]; ATAD1, GNAS, NME6, PRPS1L1.
Each of glycine, N(1)-(5-phospho-D-ribosyl)glycinamide, 2-formamido-N(1)-(5-phospho-D-ribosyl)acetamidine is consumed under control of GART.
10-formyltetrahydrofolic acid is consumed under control of ATIC, GART.
5'-xanthylic acid is consumed under control of GMPS, HPRT1, NT5C2.
P(1),P(4)-bis(5'-guanosyl) tetraphosphate is consumed under control of NUDT2 [PMID 7487923, 15596429].
N(6)-(1,2-dicarboxyethyl)-AMP is consumed under control of ADSL, ADSS1, ADSS2.
GTP is consumed under control of ENTPD8, GUCY1A2, ITPA, NME6; GUCY1B1 [PMID 22171090].
L-glutamic acid is consumed under control of PPAT.
adenosine 5'-monophosphate is consumed under control of ADSL, AK1, APRT, ENTPD5, PRPS1L1; AMPD1 [PMID 1400401, 2345176].
ITP is consumed under control of ENTPD8, ITPA, NME6.
ammonia is consumed under control of ADA, AMPD1, GMPR, GMPS.
dADP is consumed under control of AK1, ENTPD5, NME6, RRM1, RRM2.
2'-deoxyguanosine 5'-monophosphate is consumed under control of DGUOK, GUK1, NT5C2.
guanine is consumed under control of APRT; GDA [PMID 2372926, 3966794, 10075721, 19470646]; HPRT1 [PMID 1282899, 2738157, 3008106, 6300847, 6853490, 9132023 and 2 more]; PNP [PMID 6087295, 9305963].
dATP is consumed under control of NME6.
Each of alpha-D-ribose 1-phosphate, 2-deoxy-D-ribofuranose 1-phosphate is consumed under control of PNP.
adenosine is consumed under control of ADA [PMID 2166947, 2783588, 3182793, 6947796, 12381379, 15016824 and 2 more]; PNP [PMID 6087295, 9305963].
adenine is consumed under control of APRT [PMID 457664, 865583, 1746557, 3343350, 7056730, 7915931 and 4 more]; PNP [PMID 6087295, 9305963].
guanosine is consumed under control of PNP [PMID 114517, 1384322, 2104852, 3029074, 6087295, 6771276 and 1 more].
ADP is consumed under control of ENTPD5 [PMID 8955160, 9676430]; GUK1, NME6.
ADP-D-ribose is consumed under control of NUDT5.
L-aspartic acid is consumed under control of ADSS1, ADSS2, PAICS.
5-O-phosphono-alpha-D-ribofuranosyl diphosphate is consumed under control of APRT, HPRT1, PPAT, PRPS1L1.
2'-deoxyguanosine is consumed under control of DGUOK [PMID 2845866, 6295492, 8692979, 11427893]; NT5C2; PNP [PMID 1384322, 2104852, 3029074, 6087295, 6771276, 9305963 and 1 more].
IMP is consumed under control of ADSS1, ADSS2, AMPD1, ATIC, GMPR, HPRT1, IMPDH1, NT5C2.
2'-deoxyadenosine is consumed under control of ADA [PMID 2166947, 2783588, 3182793, 6947796, 12381379, 15016824]; NT5C2; PNP [PMID 6087295, 9305963].
guanosine 5'-monophosphate is consumed under control of APRT, GMPR, GUK1, HPRT1, NT5C2.
hypoxanthine is consumed under control of HPRT1 [PMID 1282899, 2738157, 3008106, 6093778, 6300847, 6853490 and 3 more]; PNP [PMID 6087295, 9305963, 14706628]; XDH [PMID 2610112, 7929072, 8670112, 17301077, 18538891, 18538892 and 1 more].
3',5'-cyclic AMP is consumed under control of PDE4D.
GDP is consumed under control of ENTPD5, GUK1, NME6.
inosine is consumed under control of PNP [PMID 114517, 1384322, 2104852, 3029074, 6087295, 6771276 and 2 more].
9H-xanthine is consumed under control of HPRT1; PNP [PMID 6087295, 9305963]; XDH [PMID 6094556, 8670112, 12637268, 17301077, 23203137].
2'-deoxyadenosine 5'-monophosphate is consumed under control of AK1, NT5C2.
IDP is consumed under control of ENTPD8, NME6.
fumaric acid is consumed under control of ADSL.
L-glutamine is consumed under control of PFAS; PPAT [PMID 8106516, 8380692, 9108165].
xanthosine is consumed under control of PNP [PMID 6087295, 9305963, 12180982].
SAICAR is consumed under control of ADSL, PAICS.
phosphate(3-) is consumed under control of ENTPD5.
Each of 5-formamido-1-(5-phospho-D-ribosyl)imidazole-4-carboxamide, 5,6,7,8-tetrahydrofolic acid is consumed under control of ATIC.
AICA ribonucleotide is consumed under control of ADSL, APRT, ATIC.
5-aminoimidazole-4-carboxamide is consumed under control of APRT.
2',3'-cyclic GMP is consumed under control of PDE10A.
Each of 5-amino-1-(5-phospho-D-ribosyl)imidazole-4-carboxylic acid, 5-amino-1-(5-phospho-D-ribosyl)imidazole is consumed under control of PAICS.
dGDP is consumed under control of GUK1, NME6, RRM1, RRM2.
2'-deoxyinosine is consumed under control of ADA; PNP [PMID 1384322, 2104852, 3029074, 6087295, 6771276, 9305963 and 2 more].
5-phospho-beta-D-ribosylamine is consumed under control of GART, PPAT.
D-ribofuranose 5-phosphate is consumed under control of PRPS1L1.
5'-Phosphoribosyl-N-formylglycinamide is used to produce 2-formamido-N(1)-(5-phospho-D-ribosyl)acetamidine, L-glutamic acid.
water is used to produce adenosine 5'-monophosphate [PMID 8955160, 9676430]; ADP, GDP, guanosine 5'-monophosphate, phosphate(3-), phosphoric acid.
ATP is used to produce 5-O-phosphono-alpha-D-ribofuranosyl diphosphate, ADP, GTP, adenosine 5'-monophosphate, diphosphate(4-), phosphoric acid; 3',5'-cyclic AMP [PMID 6285339, 7814360, 12724328, 12834807, 14734786, 15521361].
glycine is used to produce N(1)-(5-phospho-D-ribosyl)glycinamide.
10-formyltetrahydrofolic acid is used to produce 5'-Phosphoribosyl-N-formylglycinamide, 5,6,7,8-tetrahydrofolic acid, 5-formamido-1-(5-phospho-D-ribosyl)imidazole-4-carboxamide.
5'-xanthylic acid is used to produce 5-O-phosphono-alpha-D-ribofuranosyl diphosphate, 9H-xanthine, adenosine 5'-monophosphate, guanosine 5'-monophosphate, xanthosine.
Each of P(1),P(4)-bis(5'-guanosyl) tetraphosphate, 2',3'-cyclic GMP is used to produce guanosine 5'-monophosphate.
N(6)-(1,2-dicarboxyethyl)-AMP is used to produce IMP, L-aspartic acid, adenosine 5'-monophosphate, fumaric acid.
GTP is used to produce 2',3'-cyclic GMP, ATP, guanosine 5'-monophosphate, phosphate(3-); GDP [PMID 8774883, 11604548, 15780592, 17097148, 17604717, 18466115 and 2 more].
L-glutamic acid is used to produce 5-O-phosphono-alpha-D-ribofuranosyl diphosphate, L-glutamine.
adenosine 5'-monophosphate is used to produce 5-O-phosphono-alpha-D-ribofuranosyl diphosphate, ATP, D-ribofuranose 5-phosphate, IMP, N(6)-(1,2-dicarboxyethyl)-AMP, ammonia, water; adenine [PMID 692402, 6778226]; ADP [PMID 195572, 8843353, 9434148, 11485571].
ITP is used to produce ATP, IDP, IMP.
ammonia is used to produce 2'-deoxyadenosine, adenosine 5'-monophosphate, guanosine 5'-monophosphate.
dADP is used to produce 2'-deoxyadenosine 5'-monophosphate, ATP, dATP.
2'-deoxyguanosine 5'-monophosphate is used to produce 2'-deoxyguanosine, ATP, dGDP.
guanine is used to produce ammonia, guanosine 5'-monophosphate; 2'-deoxyguanosine, guanosine [PMID 2104852, 3029074, 6087295, 6771276, 9305963]; 9H-xanthine [PMID 10075721, 19470646].
dATP is used to produce ATP, dADP.
alpha-D-ribose 1-phosphate is used to produce adenosine, guanosine, inosine, xanthosine.
adenosine is used to produce ammonia [PMID 15926889, 20147294]; alpha-D-ribose 1-phosphate; adenine [PMID 6087295, 9305963]; inosine [PMID 3182793, 12381379, 15016824, 15926889, 20147294].
adenine is used to produce adenosine 5'-monophosphate [PMID 692402, 6778226, 14674717, 15196008]; 2'-deoxyadenosine, adenosine [PMID 6087295, 9305963].
guanosine is used to produce guanine [PMID 2104852, 3029074, 6087295, 6771276, 9305963]; alpha-D-ribose 1-phosphate.
ADP is used to produce ATP, guanosine 5'-monophosphate; adenosine 5'-monophosphate [PMID 195572, 8843353, 8955160, 9434148, 9676430, 11278936 and 1 more].
ADP-D-ribose is used to produce D-ribofuranose 5-phosphate, adenosine 5'-monophosphate.
Each of L-aspartic acid, fumaric acid is used to produce N(6)-(1,2-dicarboxyethyl)-AMP, SAICAR.
5-O-phosphono-alpha-D-ribofuranosyl diphosphate is used to produce 5'-xanthylic acid, 5-phospho-beta-D-ribosylamine, AICA ribonucleotide, ATP, D-ribofuranose 5-phosphate, IMP, L-glutamic acid, adenosine 5'-monophosphate, guanosine 5'-monophosphate.
2'-deoxyguanosine is used to produce 2'-deoxyguanosine 5'-monophosphate, 2-deoxy-D-ribofuranose 1-phosphate; guanine [PMID 2104852, 3029074, 6087295, 6771276, 9305963].
IMP is used to produce 5'-xanthylic acid, 5-O-phosphono-alpha-D-ribofuranosyl diphosphate, 5-formamido-1-(5-phospho-D-ribosyl)imidazole-4-carboxamide, N(6)-(1,2-dicarboxyethyl)-AMP, adenosine 5'-monophosphate, guanosine 5'-monophosphate, hypoxanthine, inosine.
2'-deoxyadenosine is used to produce 2'-deoxyadenosine 5'-monophosphate, 2-deoxy-D-ribofuranose 1-phosphate, ammonia; adenine [PMID 6087295, 9305963]; 2'-deoxyinosine [PMID 3182793, 12381379, 15016824].
guanosine 5'-monophosphate is used to produce 5-O-phosphono-alpha-D-ribofuranosyl diphosphate, ADP, GDP, IMP, ammonia, guanine, guanosine.
hypoxanthine is used to produce hydrogen peroxide [PMID 1643670, 3010873, 8343533, 8670112, 11993848, 17301077 and 3 more]; IMP; 2'-deoxyinosine, inosine [PMID 2104852, 3029074, 6087295, 6771276, 9305963, 14706628]; 9H-xanthine [PMID 1643670, 2713424, 3010873, 8248161, 8343533, 8670112 and 5 more].
3',5'-cyclic AMP is used to produce adenosine 5'-monophosphate.
GDP is used to produce ADP, ATP, guanosine 5'-monophosphate; GTP [PMID 9853756, 11752597, 17084085].
inosine is used to produce alpha-D-ribose 1-phosphate; hypoxanthine [PMID 2104852, 3029074, 6087295, 6771276, 9305963, 14706628].
9H-xanthine is used to produce 5'-xanthylic acid; 7,9-dihydro-1H-purine-2,6,8(3H)-trione [PMID 1643670, 8343533, 8670112, 11246119, 12632927, 12637268 and 5 more]; xanthosine [PMID 6087295, 9305963].
2'-deoxyadenosine 5'-monophosphate is used to produce 2'-deoxyadenosine, dADP.
IDP is used to produce IMP, ITP.
L-glutamine is used to produce 2-formamido-N(1)-(5-phospho-D-ribosyl)acetamidine, 5-phospho-beta-D-ribosylamine, L-glutamic acid.
xanthosine is used to produce alpha-D-ribose 1-phosphate; 9H-xanthine [PMID 6087295, 9305963].
SAICAR is used to produce 5-amino-1-(5-phospho-D-ribosyl)imidazole-4-carboxylic acid, AICA ribonucleotide, ATP, L-aspartic acid, fumaric acid.
N(1)-(5-phospho-D-ribosyl)glycinamide is used to produce 5'-Phosphoribosyl-N-formylglycinamide, 5,6,7,8-tetrahydrofolic acid.
phosphate(3-) is used to produce dATP.
5-formamido-1-(5-phospho-D-ribosyl)imidazole-4-carboxamide is used to produce 10-formyltetrahydrofolic acid, AICA ribonucleotide, IMP.
AICA ribonucleotide is used to produce 5,6,7,8-tetrahydrofolic acid, 5-O-phosphono-alpha-D-ribofuranosyl diphosphate, 5-aminoimidazole-4-carboxamide, 5-formamido-1-(5-phospho-D-ribosyl)imidazole-4-carboxamide, SAICAR.
2-formamido-N(1)-(5-phospho-D-ribosyl)acetamidine is used to produce 5-amino-1-(5-phospho-D-ribosyl)imidazole.
5-aminoimidazole-4-carboxamide is used to produce AICA ribonucleotide.
5,6,7,8-tetrahydrofolic acid is used to produce 10-formyltetrahydrofolic acid, AICA ribonucleotide.
5-amino-1-(5-phospho-D-ribosyl)imidazole-4-carboxylic acid is used to produce 5-amino-1-(5-phospho-D-ribosyl)imidazole, SAICAR.
2-deoxy-D-ribofuranose 1-phosphate is used to produce 2'-deoxyadenosine, 2'-deoxyguanosine, 2'-deoxyinosine.
5-amino-1-(5-phospho-D-ribosyl)imidazole is used to produce 5-amino-1-(5-phospho-D-ribosyl)imidazole-4-carboxylic acid.
dGDP is used to produce 2'-deoxyguanosine 5'-monophosphate, ATP, dGTP.
2'-deoxyinosine is used to produce 2'-deoxyadenosine, 2-deoxy-D-ribofuranose 1-phosphate; hypoxanthine [PMID 2104852, 3029074, 6087295, 6771276, 9305963, 14706628].
5-phospho-beta-D-ribosylamine is used to produce 5-O-phosphono-alpha-D-ribofuranosyl diphosphate, L-glutamine, N(1)-(5-phospho-D-ribosyl)glycinamide.
D-ribofuranose 5-phosphate is used to produce 5-O-phosphono-alpha-D-ribofuranosyl diphosphate, adenosine 5'-monophosphate.
ADA controls production of 2'-deoxyadenosine, ammonia; inosine [PMID 3182793, 6947796, 12381379, 15016824, 16221767]; 2'-deoxyinosine [PMID 3182793, 6947796, 12381379, 15016824].
ADCY2 controls production of 3',5'-cyclic AMP [PMID 7814360, 12834807, 14734786]; diphosphate(4-).
ADSL controls production of AICA ribonucleotide, N(6)-(1,2-dicarboxyethyl)-AMP, SAICAR, fumaric acid; adenosine 5'-monophosphate [PMID 1302001, 2004782].
Each of ADSS1, ADSS2 controls production of IMP, L-aspartic acid, N(6)-(1,2-dicarboxyethyl)-AMP.
AK1 controls production of 2'-deoxyadenosine 5'-monophosphate, ADP, dADP.
AMPD1 controls production of IMP, adenosine 5'-monophosphate, ammonia.
APRT controls production of adenosine 5'-monophosphate [PMID 14674717, 15196008]; 5-O-phosphono-alpha-D-ribofuranosyl diphosphate, 5-aminoimidazole-4-carboxamide, AICA ribonucleotide, adenine, guanine, guanosine 5'-monophosphate.
ATAD1 controls production of ADP, phosphoric acid.
ATIC controls production of 10-formyltetrahydrofolic acid, 5,6,7,8-tetrahydrofolic acid, 5-formamido-1-(5-phospho-D-ribosyl)imidazole-4-carboxamide, AICA ribonucleotide, IMP.
DGUOK controls production of 2'-deoxyguanosine, 2'-deoxyguanosine 5'-monophosphate.
ENTPD5 controls production of ADP, dATP, guanosine 5'-monophosphate, water; adenosine 5'-monophosphate [PMID 8955160, 9676430].
ENTPD8 controls production of GDP, IDP, IMP, phosphate(3-).
GART controls production of 5'-Phosphoribosyl-N-formylglycinamide, 5,6,7,8-tetrahydrofolic acid, 5-amino-1-(5-phospho-D-ribosyl)imidazole, N(1)-(5-phospho-D-ribosyl)glycinamide.
GDA controls production of ammonia; 9H-xanthine [PMID 2372926, 3966794, 10075721, 19470646].
GMPR controls production of IMP, ammonia, guanosine 5'-monophosphate.
GMPS controls production of adenosine 5'-monophosphate [PMID 4073493]; guanosine 5'-monophosphate.
GNAS controls production of 3',5'-cyclic AMP [PMID 11895442, 12724320, 15598656]; diphosphate(4-).
Each of GUCY1A2, GUCY1B1 controls production of 2',3'-cyclic GMP.
GUK1 controls production of 2'-deoxyguanosine 5'-monophosphate, ADP, GDP, dGDP, guanosine 5'-monophosphate.
HPRT1 controls production of 5'-xanthylic acid, 5-O-phosphono-alpha-D-ribofuranosyl diphosphate, 9H-xanthine, IMP, guanine, guanosine 5'-monophosphate, hypoxanthine.
IMPDH1 controls production of 5'-xanthylic acid.
ITPA controls production of IMP, guanosine 5'-monophosphate.
NME6 controls production of ADP, ATP, GDP, GTP, IDP, ITP, dADP, dATP, dGTP.
NT5C2 controls production of 2'-deoxyadenosine 5'-monophosphate, 2'-deoxyguanosine 5'-monophosphate; guanosine [PMID 2157703, 2848805, 8450671, 10681516, 10766785, 11083867 and 2 more]; 2'-deoxyguanosine [PMID 2157703, 2848805, 10681516, 10766785, 10899995, 11083867 and 2 more]; 2'-deoxyadenosine [PMID 8450671]; inosine [PMID 1383219, 2157703, 2159925, 2549385, 2848805, 10681516 and 7 more]; xanthosine [PMID 2848805, 15699053].
Each of NUDT2, PDE10A controls production of guanosine 5'-monophosphate.
NUDT5 controls production of adenosine 5'-monophosphate [PMID 10567213, 10722730, 12717453]; D-ribofuranose 5-phosphate.
PAICS controls production of 5-amino-1-(5-phospho-D-ribosyl)imidazole, 5-amino-1-(5-phospho-D-ribosyl)imidazole-4-carboxylic acid, L-aspartic acid, SAICAR.
PDE4D controls production of adenosine 5'-monophosphate [PMID 8884271, 9210593, 9419816, 10725373, 10872825, 10906126 and 13 more].
PFAS controls production of 2-formamido-N(1)-(5-phospho-D-ribosyl)acetamidine, L-glutamic acid.
PNP controls production of guanine [PMID 114517, 2104852, 3029074, 6087295, 6771276, 9305963 and 1 more]; 2-deoxy-D-ribofuranose 1-phosphate, alpha-D-ribose 1-phosphate; 2'-deoxyadenosine, 2'-deoxyguanosine, adenine, adenosine, guanosine, xanthosine [PMID 6087295, 9305963]; hypoxanthine [PMID 114517, 2104852, 3029074, 6087295, 6771276, 9305963 and 2 more]; 2'-deoxyinosine, inosine [PMID 6087295, 9305963, 14706628]; 9H-xanthine [PMID 6087295, 9305963, 12180982].
PPAT controls production of 5-O-phosphono-alpha-D-ribofuranosyl diphosphate, 5-phospho-beta-D-ribosylamine, L-glutamic acid, L-glutamine.
PRPS1L1 controls production of 5-O-phosphono-alpha-D-ribofuranosyl diphosphate, ATP, D-ribofuranose 5-phosphate, adenosine 5'-monophosphate.
Each of RRM1, RRM2 controls production of dADP, dGDP.
XDH controls production of hydrogen peroxide [PMID 6094556, 8670112, 12637268, 17301077, 18538891, 18538892 and 1 more]; 9H-xanthine [PMID 2610112, 8670112, 17301077, 18538891, 18538892, 23203137]; 7,9-dihydro-1H-purine-2,6,8(3H)-trione [PMID 6094556, 8670112, 9091892, 12637268, 17301077, 19158351 and 2 more].
5'-Phosphoribosyl-N-formylglycinamide reacts with L-glutamine.
water reacts with ADP, ATP, GDP, GTP.
ATP reacts with D-ribofuranose 5-phosphate, GDP.
glycine reacts with 5-phospho-beta-D-ribosylamine.
10-formyltetrahydrofolic acid reacts with AICA ribonucleotide, N(1)-(5-phospho-D-ribosyl)glycinamide.
5'-xanthylic acid reacts with ammonia, diphosphate(4-).
Each of N(6)-(1,2-dicarboxyethyl)-AMP, adenosine, guanosine, 2'-deoxyguanosine, inosine, xanthosine reacts with phosphate(3-).
Each of GTP, ITP, 2'-deoxyguanosine 5'-monophosphate, dATP reacts with ADP.
L-glutamic acid reacts with 5-phospho-beta-D-ribosylamine, diphosphate(4-).
adenosine 5'-monophosphate reacts with 5-O-phosphono-alpha-D-ribofuranosyl diphosphate, diphosphate(4-), fumaric acid, phosphoric acid.
ammonia reacts with 2'-deoxyinosine, IMP.
dADP reacts with ADP, phosphate(3-).
guanine reacts with 2-deoxy-D-ribofuranose 1-phosphate, 5-O-phosphono-alpha-D-ribofuranosyl diphosphate, alpha-D-ribose 1-phosphate.
alpha-D-ribose 1-phosphate reacts with 9H-xanthine, adenine, hypoxanthine.
carbon dioxide reacts with 5-amino-1-(5-phospho-D-ribosyl)imidazole.
adenine reacts with 2-deoxy-D-ribofuranose 1-phosphate, 5-O-phosphono-alpha-D-ribofuranosyl diphosphate.
ADP reacts with GDP, SAICAR, dGDP.
L-aspartic acid reacts with 5-amino-1-(5-phospho-D-ribosyl)imidazole-4-carboxylic acid, IMP.
5-O-phosphono-alpha-D-ribofuranosyl diphosphate reacts with 5-aminoimidazole-4-carboxamide, 9H-xanthine, L-glutamine, hypoxanthine.
Each of IMP, guanosine 5'-monophosphate reacts with diphosphate(4-).
2'-deoxyadenosine reacts with phosphate(3-), phosphoric acid.
hypoxanthine reacts with 2-deoxy-D-ribofuranose 1-phosphate.
fumaric acid reacts with AICA ribonucleotide.
SAICAR reacts with phosphoric acid.
diphosphate(4-) reacts with 5-phospho-beta-D-ribosylamine, AICA ribonucleotide.
phosphate(3-) reacts with 2'-deoxyinosine.
5-formamido-1-(5-phospho-D-ribosyl)imidazole-4-carboxamide reacts with 5,6,7,8-tetrahydrofolic acid.
Found in complexes with one another: GUCY1A2, GUCY1B1 [PMID 1683630, 2466984, 14681455, 23505436].
Found in complexes with one another: RRM1, RRM2 [PMID 14681455, 18997010, 24600515].

Genes (42): ADA, ADCY2, ADSL, ADSS1, ADSS2, AK1, AMPD1, APRT, ATAD1, ATIC, DGUOK, ENTPD5, ENTPD8, GART, GDA, GMPR, GMPS, GNAS, GUCY1A2, GUCY1B1, GUK1, HPRT1, IMPDH1, ITPA, NME6, NT5C2, NUDT2, NUDT5, PAICS, PDE10A, PDE4D, PFAS, PNP, PPAT, PRKAR1A, PRKAR1B, PRKAR2A, PRKAR2B, PRPS1L1, RRM1, RRM2, XDH
Small molecules (61): 10-formyltetrahydrofolic acid; 2',3'-cyclic GMP; 2'-deoxyadenosine; 2'-deoxyadenosine 5'-monophosphate; 2'-deoxyguanosine; 2'-deoxyguanosine 5'-monophosphate; 2'-deoxyinosine; 2-deoxy-D-ribofuranose 1-phosphate; 2-formamido-N(1)-(5-phospho-D-ribosyl)acetamidine; 3',5'-cyclic AMP; 5'-Phosphoribosyl-N-formylglycinamide; 5'-xanthylic acid; 5,6,7,8-tetrahydrofolic acid; 5-O-phosphono-alpha-D-ribofuranosyl diphosphate; 5-amino-1-(5-phospho-D-ribosyl)imidazole; 5-amino-1-(5-phospho-D-ribosyl)imidazole-4-carboxylic acid; 5-aminoimidazole-4-carboxamide; 5-formamido-1-(5-phospho-D-ribosyl)imidazole-4-carboxamide; 5-phospho-beta-D-ribosylamine; 7,9-dihydro-1H-purine-2,6,8(3H)-trione; 9H-xanthine; ADP; ADP-D-ribose; AICA ribonucleotide; ATP; D-ribofuranose 5-phosphate; GDP; GTP; IDP; IMP; ITP; L-aspartic acid; L-glutamic acid; L-glutamine; N(1)-(5-phospho-D-ribosyl)glycinamide; N(6)-(1,2-dicarboxyethyl)-AMP; P(1),P(4)-bis(5'-guanosyl) tetraphosphate; SAICAR; adenine; adenosine; adenosine 5'-monophosphate; alpha-D-ribose 1-phosphate; ammonia; carbon dioxide; dADP; dATP; dGDP; dGTP; diphosphate(4-); fumaric acid; glycine; guanine; guanosine; guanosine 5'-monophosphate; hydrogen peroxide; hypoxanthine; inosine; phosphate(3-); phosphoric acid; water; xanthosine

Pathway: AICA-Ribosiduria